Variant: DHRSX deficiency
KEGG variant 207063v1, Homo sapiens
Type: Loss of function
Gene: DHRSX  polyprenol dehydrogenase

[Variations]
* mutations; OmimVar: 301034

[Networks]
* N-Glycan biosynthesis (nt06015)

[Diseases]
* Congenital disorders of glycosylation type I (H00118)

[References]
* Wilson MP et al. A pseudoautosomal glycosylation disorder prompts the revision of dolichol biosynthesis. Cell 187:3585-3601.e22 (2024) doi:10.1016/j.cell.2024.04.041
